SMG6 (SMG6 nonsense mediated mRNA decay factor)
Homo sapiens, OmniPath curated transcription factor targets

Targets, with the resources that list them (1):
- UPF1 (UPF1 RNA helicase and ATPase): TRRUST; PMID 25053839
